Role of Chronic Physical Exercise as a Treatment in the Development of Vitiligo
Potential Role of Chronic Physical Exercise as a Treatment in the Development of Vitiligo. Elias de França, et al. Front Physiol. 2022;13:843784. PMC8960951, F1

Immune system profile in melanocytes from vitiligo patients. (A) Vitiligo patients have genetic polymorphisms that downregulate CTLA-4 from CD8+ T cell and a mutation of the NALP1 gene (which results in a higher IFN-γ gene expression). These alterations might result in a greater IFN- γ gene expression upregulating the costimulatory molecule B7 from APC. Upon antigen presentation, the APC activates CD8+ T cell via B7-CD28 interaction (in contrast, if B7 binds to CTLA-4 receptor, the CD8+ T cell remains inactivated albeit antigen presentation). Upon activation, CD8+ T cell secrets large amounts of IFN-γ, stimulating keratinocytes (via JAK/STAT pathway) to secret chemokines (CXCL9 and CXCL10) that recruit recirculation effector CD8+ T cell in injured melanocytes inducing its apoptosis. In addition, activated CD8+ T cells secrets large amounts of TNF-α, resulting in further downregulation in CTLA-4 receptors. (B) A theoretical model describing the potential role of chronic physical exercise on cytotoxic T cells suppressing. Chronic physical exercise (PE) decreases pro-inflammatory cytokines such as IL-β, IFN-γ, and TNF-α and increases anti-inflammatory IL-10. Inhibiting IL-1-β and TNF-α, there are no negative feedback for CTL-4 expression in cytotoxic T cell or regulatory T cell. When the CTL-4 receptor interacts with costimulatory molecule B7 from APC (because costimulatory molecule B7 has a greater affinity for CTLA-4 than the CD28 receptor), the regulatory T cell suppresses CD8+ T cell activation. Also, due to chronic PE, the increase in IL-10, FOXP3, and TGF-β can stimulate regulatory T cells’ transcription, differentiation, and proliferation. An increase in regulatory T cells suppresses autoreactive cytotoxic T cells responses. The increase in regulatory T cells can consume IL-2, which is important for maintaining memory T cells, thus potentiating the decrease in the excessive memory T cell as discussed in the paper. APC, antigen-presenting cell; CD28, Cluster of Differentiation 28; CTLA-4, cytotoxic T lymphocyte antigen-4; CXCL, C-X-C motif chemokine ligand; CXCR, C-X-C motif chemokine receptor; DAMPs, damage-associated molecular pattern; JAK/STAT, Janus kinase/signal transducer and activator of transcription; IFN-γ, interferon-gamma; IL, interleukin; MHC, major histocompatibility complex; TGF-β, transforming growth factor, TNF-α, tumor necrosis factor-alpha. Figure created with images from smart.servier.com and storyset.com.

Candidate Homo sapiens genes, from OCR of the figure and alias matching: CXCL9, CXCL10, CXCR3, IL1B, APC, CD28, IL10, FOXP3
